Regulated operon: ydaTS
Species: Bacillus subtilis 168
Database: DBTBS 4.1

Genes
Genes Synonyms Direction Genome position Function COG ID
ydaT
- 492989..493441 COG4876S
ydaS
- 492654..492911

x0110-BAC-1 x0110-BAC-2  

Operon evidence: Genome analysis
Reference: Petersohn A, et al. (1999)

Promoters

Binding factor Regulation Location Absolute position Binding seq.(cis-element) Experimental evidence
SigB Promoter ND 493461..493501 ATGCGTTTTTATTTTTCACCTGCGGGTACCATTTTTATAAA Petersohn A, et al. (1999): HB
SigB Promoter ND 492933..492974 AAGTGTTTCGAAATGATCAGGAGCGGTTATTGATTGGTAAAT Petersohn A, et al. (1999): HB

Terminator

Terminator sequence Absolute position Position from stop codon Free energy [kcal/mol] Downstream of
CAGGAGGCATCGTTTCGAAATGAAACGATGTCTTTTTATATGGGACC
     >>>>>>>>>>>     <<<<<<<<<<<
492610..492636
18..44
-17.7
ydaS
